Reaction catalysed:
- (2E,6E,10E,14E)-geranylfarnesyl diphosphate = (-)-somaliensene B + diphosphate
Rhea reactions: (2E,6E,10E,14E)-geranylfarnesyl diphosphate = (-)-somaliensene B + diphosphate (RHEA:78283)
Cofactors recorded on its proteins: Mg(2+) (1)
Pathways recorded on its proteins:
- Secondary metabolite biosynthesis; terpenoid biosynthesis (1)

Swiss-Prot proteins (1 in 1 organisms):
- Streptomyces somaliensis (strain ATCC 33201 / DSM 40738 / JCM 12659 / KCTC 9044 / NCTC 11332 / NRRL B-12077 / IP 733): stsC (P0DXD5)

This is EC 4.2.3.217, somaliensene B synthase.
Class: Lyases (EC 4.-.-.-) > Carbon-oxygen lyases (EC 4.2.-.-) > Acting on phosphates (EC 4.2.3.-)
Comments:
- A sesterterpenoid synthase enzyme isolated from the bacterium Streptomyces somaliensis.
- The enzyme also produces somaliensene A (cf. EC 4.2.3.216).
